LMO1
Organism: Homo sapiens
Identifier: P25800
Protein name: Rhombotin-1

Regulation collected from pathway and interaction resources:
- ARX (Homeobox protein ARX) represses transcription of LMO1 [ExTRI, GOA, NTNU.Curated, TRRUST, DoRothEA confidence D; PMID 22194193, 22355284, 23771350]
- Transcription factors without a cited paper, each regulates transcription of LMO1: E2F1 [PAZAR, RegNetwork, TRED, DoRothEA confidence A]
- Binding partners, no direction known: BLZF1 [HuRI, IntAct; PMID 25416956, 31515488, 32296183]; GATA3 [BioGRID, HPRD, InnateDB; PMID 9020185, 9819382]; KANK2 [HuRI, IntAct; PMID 25416956, 32296183]; LDB1 [HINT, HPRD, HuRI, IntAct; PMID 33961781, 9872335, 25416956]; LPXN [HuRI, IntAct; PMID 25416956, 32296183]; NAGK [HuRI, IntAct; PMID 27107012, 32296183]; PTPN3 [HuRI, IntAct; PMID 25416956, 32296183]; TFIP11 [HuRI, IntAct; PMID 25416956, 31515488, 32296183]; UNKL [HuRI, IntAct; PMID 32296183]; ZBTB43 [HINT, HuRI, IntAct; PMID 33961781, 25416956, 31515488, 32296183]; ZNF511 [HuRI, IntAct; PMID 32296183]

Intercellular roles and location: intracellular